enabled by hmgcs1 Drer
Organism: Danio rerio
Type: Gene Ontology causal activity model

Activities:
1. activity of hmgcs1 [mutant phenotype: PMID 33197123]
   is causally upstream of or within embryonic viscerocranium morphogenesis [mutant phenotype: PMID 33197123]

Gene products: hmgcs1